References for The Type B Influenza Virus NB Channel (NB-C) Family (TC 1.A.32)
============================================================

Fischer, W.B. and H.J. Hsu. (2011). Viral channel forming proteins - modeling the target. Biochim. Biophys. Acta. 1808: 561-571.
Fischer, W.B. and M.S. Sansom. (2002). Viral ion channels: structure and function. Biochim. Biophys. Acta 1561: 27-45.
Fischer, W.B., M. Pitkeathly, B.A. Wallace, L.R. Forrest, G.R. Smith, and M.S. Sansom. (2000). Transmembrane peptide NB of influenza B: a simulation, structure, and conductance study. Biochemistry 41: 12708-12716.
Fischer, W.B., Y.T. Wang, C. Schindler, and C.P. Chen. (2012). Mechanism of function of viral channel proteins and implications for drug development. Int Rev Cell Mol Biol 294: 259-321.